Compound: Indoleglycerol phosphate
KEGG compound C03506
Also called: 1-C-(Indol-3-yl)glycerol 3-phosphate; (3-Indolyl)-glycerol phosphate; C1-(3-Indolyl)-glycerol 3-phosphate; (1S,2R)-1-C-(Indol-3-yl)glycerol 3-phosphate; Indole-3-glycerol phosphate

Properties:
  Formula: C11H14NO6P
  Exact mass: 287.0559
  Mol weight: 287.21

Reactions:
  Indoleglycerol phosphate <=> Indole + D-Glyceraldehyde 3-phosphate (R02340, EC 4.1.2.8, 4.2.1.20)
  L-Serine + Indoleglycerol phosphate <=> L-Tryptophan + D-Glyceraldehyde 3-phosphate + H2O (R02722, EC 4.2.1.20)
  1-(2-Carboxyphenylamino)-1-deoxy-D-ribulose 5-phosphate <=> Indoleglycerol phosphate + CO2 + H2O (R03508, EC 4.1.1.48)
  Geranylgeranyl diphosphate + Indoleglycerol phosphate <=> 3-Geranylgeranylindole + D-Glyceraldehyde 3-phosphate + Diphosphate (R10349)

Pathways:
  Phenylalanine, tyrosine and tryptophan biosynthesis (map00400)
  Benzoxazinoid biosynthesis (map00402)
  Indole diterpene alkaloid biosynthesis (map00403)
  Biosynthesis of various plant secondary metabolites (map00999)
  Biosynthesis of alkaloids derived from shikimate pathway (map01063)
  Metabolic pathways (map01100)
  Biosynthesis of secondary metabolites (map01110)
  Biosynthesis of amino acids (map01230)

Modules:
  Tryptophan biosynthesis, chorismate => tryptophan (M00023)
  Paspaline biosynthesis, geranylgeranyl-PP + indoleglycerol phosphate => paspaline (M00661)
  Benzoxazinoid biosynthesis, indoleglycerol phosphate => DIMBOA-glucoside (M00952)

Cross-references:
  PubChem: 6317
  ChEBI: 18299 51793
  PDB-CCD: IGP[PDBj]
  J-GLOBAL: J39.032A
